Curated chemical-gene interactions, Comparative Toxicogenomics Database
Organism: Microtus pinetorum

The compound results in decreased expression of protein:
- OXTR (PMID 16307867)

Compound: Methoxychlor (MeSH D008731)
